# NsrR - Shewanellaceae

Organism: Shewanellaceae
Source: RegPrecise 3
Regulator type: Transcription factor
Regulation mode: repressor
Genomes: Shewanella sp MR-4 (5 genes); Shewanella sp MR-7 (5 genes); Shewanella sp ANA-3 (7 genes); Shewanella oneidensis MR-1 (4 genes); Shewanella piezotolerans WP3 (5 genes); Shewanella denitrificans OS217 (1 genes); Shewanella frigidimarina NCIMB 400 (6 genes); Shewanella putrefaciens CN-32 (3 genes); Shewanella loihica PV-4 (3 genes); Shewanella baltica OS155 (5 genes); Shewanella amazonensis SB2B (4 genes); Shewanella sp W3-18-1 (3 genes); Shewanella woodyi ATCC 51908 (5 genes); Shewanella pealeana ATCC 700345 (5 genes); Shewanella sediminis HAW-EB3 (6 genes); Shewanella halifaxensis HAW-EB4 (2 genes)
Most common sites: ACATTCATTTTATTTGCAGCT, ACATGCAAAAATAAAGCATGA, AGCTGCAAATATTATGCATGT, ACATGCATAAATAAAGCATGA, TGATCCAAATCAAATGAATCT, ACATGTAAAAATAAAGCATGA

Regulated gene orthologs, most conserved first:
- hcp (Hydroxylamine reductase (EC 1.7.-.-)): 15 of 16 genomes (Shewmr4_2832, Shewmr7_2914, Shewana3_3011, SO_1363, swp_3762, Sfri_3609, Sputcn32_1174, Shew_1069, Sbal_1216, Sama_0895, Sputw3181_2990, Swoo_1260, Spea_1055, Ssed_1165, Shal_1103)
- hcr (NADH oxidoreductase hcr (EC 1.-.-.-)): 15 of 16 genomes (Shewmr4_2831, Shewmr7_2913, Shewana3_3010, SO_1364, swp_3761, Sfri_3608, Sputcn32_1175, Shew_1070, Sbal_1217, Sama_0896, Sputw3181_2989, Swoo_1261, Spea_1056, Ssed_1166, Shal_1104)
- dnrN (Nitric oxide-dependent regulator DnrN or NorA): 13 of 16 genomes (Shewmr4_0398, Shewmr7_3627, Shewana3_0397, SO_4302, swp_0412, Sfri_0450, Sputcn32_3576, Sbal_3989, Sama_3236, Sputw3181_3715, Swoo_0492, Spea_0383, Ssed_4124)
- nnrS (NnrS protein involved in response to NO): 8 of 16 genomes (Shewmr4_2425, Shewmr7_2495, Shewana3_2587, SO_2805, Shew_2322, Sbal_1680, Sama_1288, Ssed_2876)
- hmp (Flavohemoprotein (Hemoglobin-like protein) (Flavohemoglobin) (Nitric oxide dioxygenase) (EC 1.14.12.17)): 5 of 16 genomes (Shewmr4_2996, Shewmr7_3077, Shewana3_3174, Sfri_3699, Sbal_1014)
- nnrS2 (NnrS protein involved in response to NO): 5 of 16 genomes (Shewana3_2362, swp_3404, Sden_2837, Sfri_3037, Spea_1227)
- nrfA (Nitrite reductase, cytochrome c(552)): 4 of 16 genomes (Shewana3_2363, swp_3403, Sfri_3036, Spea_1228)
- Ssed_4366 (hydroxylamine oxidoreductase): 2 of 16 genomes (Swoo_4755, Ssed_4366)
- Ssed_4367 (NapC/NirT cytochrome c domain protein): 2 of 16 genomes (Swoo_4756, Ssed_4367)

Biological process: Nitrosative stress response
Effector: Nitric oxide
Regulator family: Rrf2
